Glyoxylate Metabolism in an organism that the file does not name
Subsystem of OptFlux repository model iCA1273, a genome-scale metabolic model of an organism that the file does not name. It holds 4 reactions and 4 genes.

reaction | equation | compartment | EC | gene rule | PMID
GLXCL: glyoxalate carboligase | 2 Glyoxylate + H+ => 2 Hydroxy 3 oxopropanoate + CO2 | cytosol | 4.1.1.47 | ECW_m0579 | -
GLYCK: glycerate kinase | ATP + R Glycerate => 3 Phospho D glycerate + ADP + H+ | cytosol | 2.7.1.31 | ECW_m0585 | -
GLYCLTDx: Glycolate dehydrogenase NAD | Glyoxylate + H+ + Nicotinamide adenine dinucleotide reduced => Glycolate + NAD+ | cytosol | 1.1.1.26, 1.1.1.29, 1.1.1.79 | ECW_m3825 or ECW_m1141 | -
GLYCLTDy: Glycolate dehydrogenase NADP | Glyoxylate + H+ + Nicotinamide adenine dinucleotide phosphate reduced => Glycolate + NADP+ | cytosol | 1.1.1.79 | ECW_m3825 or ECW_m1141 | -

Genes: ECW_m0579, ECW_m0585, ECW_m3825, ECW_m1141